A lipid-related gene of Drosophila melanogaster (LIPID MAPS Proteome Database).

Similarity: Contains patatin domain.
GO function: triglyceride lipase activity (IDA)
GO process: determination of adult lifespan (IMP); lipid catabolic process (IMP); lipid homeostasis (IMP); lipid metabolic process (IMP); positive regulation of lipid storage (IDA); triglyceride catabolic process (IMP); triglyceride mobilization (IMP)
GO component: lipid particle (IDA)
Domains: Acyl transferase/acyl hydrolase/lysophospholipase; Patatin/Phospholipase A2-related

Name of this entry: bmm, brummer (Drosophila melanogaster).